MNXR187642: reaction in the MetaNetX namespace

Reaction: H(+) (MNXM1) + resolvin E1 (MNXM740392) = 5,6-Epoxy-18R-HEPE (MNXM739727) + H2O (WATER)
Mass and charge balanced.
Compounds:
- H(+) (MNXM1; mnx:PROTON), H, charge 1, SMILES [H+]
- resolvin E1 (MNXM740392; chebi:91000), C20H29O5, charge -1, SMILES CC[C@@H](O)/C=C/C=C\C[C@@H](O)/C=C/C=C/C=C\[C@@H](O)CCCC(=O)[O-]
- 5,6-Epoxy-18R-HEPE (MNXM739727; chebi:81561), C20H28O4, charge 0, SMILES CC[C@@H](O)/C=C/C=C\C/C=C/C=C/C=C/C1OC1CCCC(=O)O
- H2O (WATER; mnx:WATER), H2O, charge 0, SMILES [H]O[H]

The same reaction in each source database:
- ModelSEED rxn47798: H2O + 5,6-Epoxy-18R-HEPE = Resolvin E1
